GABARAPL1: innate immunity interactions
Curated in InnateDB. Organism: Homo sapiens.

- Cleavage reaction involving GABARAPL1 and ATG4B (cleavage reaction; ATG4B as enzyme, GABARAPL1 as enzyme target). protease assay, PMID 19549685
- GABARAPL1 interacts with ARHGAP32 (physical association). coimmunoprecipitation, epithelial cell, cervical cancer cell line, PMID 18451111
- GABARAPL1 interacts with NBR1 (physical association). pull down, epithelial cell, embryonic kidney cell line, PMID 23022382; affinity chromatography technology, PMID 19250911
- GABARAPL1 interacts with OPRK1 (physical association). two hybrid, PMID 16431922; anti tag coimmunoprecipitation, epithelial cell, ovary cell line, PMID 16431922; pull down, epithelial cell, ovary cell line, PMID 16431922
- GABARAPL1 interacts with SQSTM1 (physical association). pull down, epithelial cell, embryonic kidney cell line, PMID 19250911; affinity chromatography technology, PMID 20562859; pull down, epithelial cell, embryonic kidney cell line, PMID 23022382; affinity chromatography technology, PMID 19250911; affinity chromatography technology, PMID 21691068
- GABARAPL1 physically interacts with OPRK1 (physical interaction). pull down, PMID 16431922
- GABARAPL1 physically interacts with SQSTM1 (physical interaction). anti tag coimmunoprecipitation, epithelial cell, cervical cancer cell line, PMID 17580304; gst pull down, PMID 17580304; two hybrid, PMID 16189514; two hybrid, PMID 21617041
- Phosphorylation of GABARAPL1 by SRPK1 (phosphorylation reaction; SRPK1 as enzyme, GABARAPL1 as enzyme target). protein kinase assay, PMID 23602568